cxcr4a (ZFIN:ZDB-GENE-020102-1)
Organism: Danio rerio
Type: Gene Ontology causal activity model

Annotated activities:
- cxcr4a acts causally upstream of or within cell migration involved in gastrulation [PMID 18579679]
- cxcr4a acts causally upstream of or within cell migration involved in sprouting angiogenesis [PMID 21429985]
- cxcr4a acts causally upstream of or within myofibril assembly [PMID 17517144]
- cxcr4a acts causally upstream of or within lymphangiogenesis [PMID 24903752]
- cxcr4a acts causally upstream of or within mesenchymal to epithelial transition [PMID 28701377]
- cxcr4a acts causally upstream of or within sprouting angiogenesis [PMID 21429983]
- cxcr4a acts causally upstream of or within cell morphogenesis [PMID 18579679]
- cxcr4a acts causally upstream of or within vasculogenesis [PMID 19797767]
- cxcr4a acts causally upstream of or within embryonic viscerocranium morphogenesis [PMID 25607881]
- cxcr4a acts causally upstream of or within somite development [PMID 28701377]
- cxcr4a acts causally upstream of or within striated muscle cell development [PMID 17517144]
- cxcr4a acts causally upstream of or within neural crest cell migration involved in sympathetic nervous system development [PMID 25607881]